Reaction catalysed:
- pyruvate + ATP = phosphoenolpyruvate + ADP + H(+)
Rhea reactions: pyruvate + ATP = phosphoenolpyruvate + ADP + H(+) (RHEA:18157); GTP + pyruvate = phosphoenolpyruvate + GDP + H(+) (RHEA:30295); dATP + pyruvate = dADP + phosphoenolpyruvate + H(+) (RHEA:30727); UTP + pyruvate = phosphoenolpyruvate + UDP + H(+) (RHEA:56948); CTP + pyruvate = CDP + phosphoenolpyruvate + H(+) (RHEA:56952); ITP + pyruvate = IDP + phosphoenolpyruvate + H(+) (RHEA:56956)
Cofactors recorded on its proteins: Mg(2+) (107), K(+) (107), a divalent metal cation (4), Mn(2+) (4)
Pathways recorded on its proteins:
- Carbohydrate degradation; glycolysis; pyruvate from D-glyceraldehyde 3-phosphate (111)

Swiss-Prot proteins (111 in 92 organisms):
- Aeropyrum pernix (strain ATCC 700893 / DSM 11879 / JCM 9820 / NBRC 100138 / K1): pyk (Q9YEU2)
- Agaricus bisporus (White button mushroom): pkiA (O94122)
- Arabidopsis thaliana (Mouse-ear cress): At4g26390 (O65595), PKP1 (Q9LIK0), PKP2 (Q9FLW9), PKP3 (Q93Z53), PKP4 (Q9M3B6)
- Aspergillus nidulans (strain FGSC A4 / ATCC 38163 / CBS 112.46 / NRRL 194 / M139) (Emericella nidulans): pkiA (P22360)
- Aspergillus niger: pkiA (Q12669)
- Bacillus licheniformis: pyk (P51181)
- Bacillus subtilis (strain 168): pyk (P80885)
- Borreliella burgdorferi (strain ATCC 35210 / DSM 4680 / CIP 102532 / B31) (Borrelia burgdorferi): pyk (O51323)
- Buchnera aphidicola subsp. Acyrthosiphon pisum (strain APS) (Acyrthosiphon pisum symbiotic bacterium): pykA (P57404)
- Buchnera aphidicola subsp. Baizongia pistaciae (strain Bp): pykA (Q89AI8)
- Buchnera aphidicola subsp. Schizaphis graminum (strain Sg): pykA (Q8K9M3)
- Candida albicans (strain SC5314 / ATCC MYA-2876) (Yeast): CDC19 (P46614)
- Candida glabrata (strain ATCC 2001 / BCRC 20586 / JCM 3761 / NBRC 0622 / NRRL Y-65 / CBS 138) (Yeast) (Nakaseomyces glabratus): PYK1 (Q6FIS9), PYK2 (Q6FV12)
- Canis lupus familiaris (Dog) (Canis familiaris): PKLR (Q29536)
- Chlamydia muridarum (strain MoPn / Nigg): pyk (Q9PK61)
- Chlamydia pneumoniae (Chlamydophila pneumoniae): pyk (Q9Z984)
- Chlamydia trachomatis serovar D (strain ATCC VR-885 / DSM 19411 / UW-3/Cx): pyk (P0CE21)
- Chlamydia trachomatis serovar L2 (strain ATCC VR-902B / DSM 19102 / 434/Bu): pyk (B0B7Q0)
- Clostridium acetobutylicum (strain ATCC 824 / DSM 792 / JCM 1419 / IAM 19013 / LMG 5710 / NBRC 13948 / NRRL B-527 / VKM B-1787 / 2291 / W): pyk (O08309)
- Clostridium pasteurianum: pyk (P81344)
- Clostridium perfringens (strain 13 / Type A): pykF (Q46289)
- Corynebacterium efficiens (strain DSM 44549 / YS-314 / AJ 12310 / JCM 11189 / NBRC 100395): pyk (Q8FP04)
- Corynebacterium glutamicum (strain ATCC 13032 / DSM 20300 / JCM 1318 / BCRC 11384 / CCUG 27702 / LMG 3730 / NBRC 12168 / NCIMB 10025 / NRRL B-2784 / 534): pyk (Q46078)
- Debaryomyces hansenii (strain ATCC 36239 / CBS 767 / BCRC 21394 / JCM 1990 / NBRC 0083 / IGC 2968) (Yeast) (Torulaspora hansenii): PYK1 (Q6BS75)
- Dictyostelium discoideum (Social amoeba): pyk (Q54RF5)
- Drosophila melanogaster (Fruit fly): Pyk (O62619)
- Eimeria tenella (Coccidian parasite): PYK (O44006)
- Encephalitozoon cuniculi (strain GB-M1) (Microsporidian parasite): PYK1 (Q8SQP0)
- Eremothecium gossypii (strain ATCC 10895 / CBS 109.51 / FGSC 9923 / NRRL Y-1056) (Yeast) (Ashbya gossypii): PYK1 (Q759A9)
- Escherichia coli (strain K12): pykF (P0AD61), pykA (P21599)
- Escherichia coli O157:H7: pykF (P0AD62)
- Felis catus (Cat) (Felis silvestris catus): PKM (P11979)
- Gallus gallus (Chicken): PKM (P00548)
- Geobacillus stearothermophilus (Bacillus stearothermophilus): pyk (Q02499)
- Gillisella vitis (Agrobacterium vitis): ttuE (P70789), ttuE (Q44473)
- Glycine max (Soybean) (Glycine hispida): Q42806
- Haemophilus influenzae (strain ATCC 51907 / DSM 11121 / KW20 / Rd): pykA (P43924)
- Homo sapiens (Human): PKM (P14618), PKLR (P30613)
- Kluyveromyces lactis (strain ATCC 8585 / CBS 2359 / DSM 70799 / NBRC 1267 / NRRL Y-1140 / WM37) (Yeast) (Candida sphaerica): PYK1 (Q875M9)
- Lachancea kluyveri (strain ATCC 58438 / CBS 3082 / BCRC 21498 / NBRC 1685 / JCM 7257 / NCYC 543 / NRRL Y-12651) (Yeast) (Saccharomyces kluyveri): PYK1 (Q875S4)
- Lactobacillus delbrueckii subsp. bulgaricus: pyk (P34038)
- Lactococcus lactis subsp. lactis (strain IL1403) (Streptococcus lactis): pyk (Q07637)
- Leishmania braziliensis: Q04668
- Leishmania mexicana: PYK (Q27686)
- Methanocaldococcus jannaschii (strain ATCC 43067 / DSM 2661 / JAL-1 / JCM 10045 / NBRC 100440) (Methanococcus jannaschii): MJ0108 (Q57572)
- Methylorubrum extorquens (strain ATCC 14718 / DSM 1338 / JCM 2805 / NCIMB 9133 / AM1) (Methylobacterium extorquens): pyk (O05118)
- Mus musculus (Mouse): Pkm (P52480), Pklr (P53657)
- Mycobacterium intracellulare: pyk (P94939)
- Mycobacterium tuberculosis (strain ATCC 25618 / H37Rv): pyk (P9WKE5)
- Mycobacterium tuberculosis (strain CDC 1551 / Oshkosh): pyk (P9WKE4)
- Mycoplasmoides genitalium (strain ATCC 33530 / DSM 19775 / NCTC 10195 / G37) (Mycoplasma genitalium): pyk (P47458)
- Mycoplasmoides pneumoniae (strain ATCC 29342 / M129 / Subtype 1) (Mycoplasma pneumoniae): pyk (P78031)
- Naumovozyma castellii (Yeast) (Saccharomyces castellii): PYK1 (Q875Z9)
- Neurospora crassa (strain ATCC 24698 / 74-OR23-1A / CBS 708.71 / DSM 1257 / FGSC 987): ace-8 (Q7RVA8)
- Nicotiana tabacum (Common tobacco): Q40545, Q42954, Q40546
- Oryctolagus cuniculus (Rabbit): PKM (P11974)
- Oryza sativa subsp. indica (Rice): OsI_35105 (B8BJ39), OsI_37456 (B8BM17)
- Oryza sativa subsp. japonica (Rice): Os11g0148500 (Q2RAK2), Os12g0145700 (Q2QXR8)
- Photobacterium leiognathi: pki (O30853)
- Pongo abelii (Sumatran orangutan) (Pongo pygmaeus abelii): PKM (Q5NVN0)
- Pyrobaculum aerophilum (strain ATCC 51768 / DSM 7523 / JCM 9630 / CIP 104966 / NBRC 100827 / IM2): pyk (Q8ZYE0)
- Rattus norvegicus (Rat): Pkm (P11980), Pklr (P12928)
- Ricinus communis (Castor bean): Q43117, P55964
- Saccharomyces cerevisiae (strain ATCC 204508 / S288c) (Baker's yeast): CDC19 (P00549), PYK2 (P52489)
- Salmonella typhi: pykF (Q8Z6K2)
- Salmonella typhimurium (strain LT2 / SGSC1412 / ATCC 700720): pykF (P77983), pykA (Q8ZNW0)
- Schizosaccharomyces pombe (strain 972 / ATCC 24843) (Fission yeast): pyk1 (Q10208)
- Solanum tuberosum (Potato): P22200
- Spiroplasma citri: pyk (P19680)
- Sporosarcina psychrophila (Bacillus psychrophilus): pyk (P51182)
- Staphylococcus aureus (strain COL): pyk (Q5HF76)
- Staphylococcus aureus (strain MRSA252): pyk (Q6GG09)
- Staphylococcus aureus (strain MSSA476): pyk (Q6G8M9)
- Staphylococcus aureus (strain MW2): pyk (Q7A0N4)
- Staphylococcus aureus (strain Mu50 / ATCC 700699): pyk (Q99TG5)
- Staphylococcus aureus (strain N315): pyk (Q7A559)
- Staphylococcus aureus (strain NCTC 8325 / PS 47): pyk (Q2FXM9)
- Staphylococcus aureus (strain USA300): pyk (Q2FG40)
- Staphylococcus aureus (strain bovine RF122 / ET3-1): pyk (Q2YTE3)
- Staphylococcus epidermidis (strain ATCC 12228 / FDA PCI 1200): pyk (Q8CS69)
- Staphylococcus epidermidis (strain ATCC 35984 / DSM 28319 / BCRC 17069 / CCUG 31568 / BM 3577 / RP62A): pyk (Q5HNK7)
- Staphylococcus haemolyticus (strain JCSC1435): pyk (Q4L739)
- Staphylococcus saprophyticus subsp. saprophyticus (strain ATCC 15305 / DSM 20229 / NCIMB 8711 / NCTC 7292 / S-41): pyk (Q49YC7)
- Synechocystis sp. (strain ATCC 27184 / PCC 6803 / Kazusa): pyk1 (Q55863), pyk2 (P73534)
- Thermococcus litoralis (strain ATCC 51850 / DSM 5473 / JCM 8560 / NS-C): pki (Q56301)
- Thermoplasma acidophilum (strain ATCC 25905 / DSM 1728 / JCM 9062 / NBRC 15155 / AMRC-C165): Ta0896 (P32044)
- Thermotoga maritima (strain ATCC 43589 / DSM 3109 / JCM 10099 / NBRC 100826 / MSB8): pyk (Q9WY51)
- Trichoderma reesei (Filamentous fungus) (Hypocrea jecorina): pki1 (P31865)
- Trypanoplasma borreli: PYK (Q27788)
- Trypanosoma brucei brucei: PYK1 (P30615), PYK2 (P30616)
- Xenopus laevis (African clawed frog): pkm (Q92122)
- Yarrowia lipolytica (strain CLIB 122 / E 150) (Yeast) (Candida lipolytica): PYK1 (P30614)

This is EC 2.7.1.40, pyruvate kinase.
Other names: phosphoenolpyruvate kinase; phosphoenol transphosphorylase
Class: Transferases (EC 2.-.-.-) > Transferring phosphorus-containing groups (EC 2.7.-.-) > Phosphotransferases with an alcohol group as acceptor (EC 2.7.1.-)
Comments:
- UTP, GTP, CTP, ITP and dATP can also act as donors.
- Also phosphorylates hydroxylamine and fluoride in the presence of CO2.
